Caption: Schematic representation of the reactions in the properdin model. Properdin model is an expansion of the minimal model. The components and reactions from the minimal model, which do not bind properdin, are greyed out and simplified for better clarity. However, these reactions are modelled exactly as in the minimal model. Underlined components are subject to synthesis and degradation reactions, which are included in this model but excluded from the diagram for clarity. Reaction rate constants are indicated on the respective reaction arrows (Color figure online)
Paper: Mathematical Modelling of Alternative Pathway of Complement System. Suruchi Bakshi, et al. Bull Math Biol. 2020;82(2):33. PMC7024062, F3
Pathway figure: Reactions in the properdin model
